Levonorgestrel
Mus musculus, Comparative Toxicogenomics Database, MeSH D016912

Interactions in context:
- [Ethinyl Estradiol co-treated with Levonorgestrel] results in decreased activity of CAT protein (PMID 17541152)
- Levonorgestrel binds to and results in increased activity of NR1I2 protein (PMID 33049310)
- [Ethinyl Estradiol co-treated with Levonorgestrel] affects the activity of PON1 protein (PMID 17541152)
